Regulon: PhoB regulon
Organism: Thermotoga sp. RQ2
Source: RegPrecise 3
Regulator type: Transcription factor
Regulation mode: activator
Size: 7 genes in 1 operons
Method: comparative genomics reconstruction; positions are relative to the first gene's start codon
Biological process: Phosphate metabolism
Effector: Inorganic phosphate
Regulator family: OmpR
Regulator locus tag: TRQ2_1561
Regulog: PhoB - Thermotogales

Regulated operons:
- pstS-pstC-pstA-pstB-phoU-phoB-phoR. Site: CTTAACA-(3)-CTTAACA at -90 (score 7.7). Genes: pstS (TRQ2_1556): Phosphate ABC transport system, substrate-binding protein; pstC (TRQ2_1557): Phosphate ABC transport system, permease protein 1; pstA (TRQ2_1558): Phosphate ABC transport system, permease protein 2; pstB (TRQ2_1559): Phosphate ABC transport system, ATP-binding protein; phoU (TRQ2_1560): Regulator of phosphate transport; phoB (TRQ2_1561): Phosphate starvation responsive two-component system, responsive regulator; phoR (TRQ2_1562): Phosphate starvation responsive two-component system, sensor kinase.
